An enzyme

Reaction:
prenyl diphosphate + AMP = diphosphate + N6-prenyladenosine 5'-phosphate

Reactions in KEGG:
Dimethylallyl diphosphate + AMP <=> Diphosphate + N6-(delta2-Isopentenyl)-adenosine 5'-monophosphate (R04038)

Substrates:
prenyl diphosphate; AMP

Products:
diphosphate; N6-prenyladenosine 5'-phosphate

Pathways:
Zeatin biosynthesis (map00908)
Biosynthesis of secondary metabolites (map01110)

Name of this enzyme: adenylate dimethylallyltransferase (AMP-dependent)
EC 2.5.1.27
Class: Transferases > Transferring alkyl or aryl groups, other than methyl groups > Transferring alkyl or aryl groups, other than methyl groups (only sub-subclass identified to date)
Systematic name: prenyl-diphosphate:AMP prenyltransferase
Also called: cytokinin synthase (ambiguous); isopentenyltransferase (ambiguous); 2-isopentenyl-diphosphate:AMP Delta2-isopentenyltransferase; adenylate isopentenyltransferase (ambiguous); IPT; adenylate dimethylallyltransferase; dimethylallyl-diphosphate:AMP dimethylallyltransferase

Comment:
Involved in the biosynthesis of cytokinins in plants. Some isoforms from the plant Arabidopsis thaliana are specific for AMP while others also have the activity of EC 2.5.1.112, adenylate dimethylallyltransferase (ADP/ATP-dependent).

Orthologs:
adenylate dimethylallyltransferase (tzs, K22871)
adenylate dimethylallyltransferase (cytokinin synthase) (IPT, K10760): Arabidopsis IPT6, IPT1, IPT8, IPT7, IPT3, IPT4, IPT5

History:
EC 2.5.1.27 created 1984, modified 2002, modified 2013

References:
Chen CM and Melitz DK. Cytokinin biosynthesis in a cell-free system from cytokinin-autotrophic tobacco tissue cultures. FEBS Lett 107:15-20 (1979) PMID:499537
Takei K et al. Identification of genes encoding adenylate isopentenyltransferase, a cytokinin biosynthesis enzyme, in Arabidopsis thaliana. J Biol Chem 276:26405-10 (2001) PMID:11313355
Sakano Y et al. Molecular cloning, expression, and characterization of adenylate isopentenyltransferase from hop (Humulus lupulus L.). Phytochemistry 65:2439-46 (2004) PMID:15381407
